Styx (MGI:MGI:1891150)
Organism: Mus musculus
Type: Gene Ontology causal activity model

Annotated activities:
- Styx acts causally upstream of or within spermatogenesis [mutant phenotype: PMID 11842224]
- Styx has protein binding; input Carhsp1 [physical interaction: PMID 11842224]
Other statements:
- Styx (located in cytoplasm) [direct assay: PMID 11842224]